Relations of Homo sapiens alpha-GalNAc-(1->3)-[alpha-Fuc-(1->2)]-beta-Gal-(1->3)-alpha-GalNAc-(1->3)-[alpha-Fuc-(1->2)]-beta-Gal-(1->4)-beta-GlcNAc-(1->3)-beta-Gal-(1->4)-beta-Glc-(1->1')-Cer in Recon X, through Pathway Commons
Pathway Commons derived these pairs by rule from the database's reactions. Any PMIDs belong to those reactions, and may not test the pair.

alpha-GalNAc-(1->3)-[alpha-Fuc-(1->2)]-beta-Gal-(1->3)-alpha-GalNAc-(1->3)-[alpha-Fuc-(1->2)]-beta-Gal-(1->4)-beta-GlcNAc-(1->3)-beta-Gal-(1->4)-beta-Glc-(1->1')-Cer is produced from UDP-N-acetyl-D-galactosamine(2-) [PMID 2121736, 11421346, 12198488]; alpha-Fuc-(1->2)-[alpha-Fuc-(1->2)-beta-Gal-(1->3)-alpha-GalNAc-(1->3)]-beta-Gal-(1->4)-beta-GlcNAc-(1->3)-beta-Gal-(1->4)-beta-Glc-(1<->1')-Cer [PMID 2121736, 11421346, 12198488].